MNXR203941: reaction in the MetaNetX namespace

Reaction: (3R)-3-Hydroxyacyl-[acyl-carrier protein] (MNXM1563579) = But-2-enoyl-[acyl-carrier protein] (MNXM1563923) + H2O (WATER)
Not balanced or not checked.

The same reaction in each source database:
- VMH 3HAD40: (3R)-3-Hydroxyacyl-[acyl-carrier protein] => Water + But-2-enoyl-[acyl-carrier protein]
